Organism: Homo sapiens
Source: DisGeNet, type

Members (2631):
A1BG, ABAT, ABCA1, ABCA13, ABCA3, ABCA4, ABCA7, ABCB1, ABCB11, ABCB4, ABCB6, ABCB7, ABCC1, ABCC11, ABCC2, ABCC3, ABCC4, ABCC6, ABCC8, ABCC9, ABCD4, ABCF1, ABCF2, ABCG1, ABCG2, ABCG5, ABL1, ABLIM1, ABT1, ACACA, ACACB, ACAD8, ACAD9, ACADL, ACADM, ACADS, ACADVL, ACAT1, ACD, ACE, ACE2, ACHE, ACKR3, ACKR4, ACLY, ACO1, ACOT1, ACSF3, ACSL1, ACSL4
ACSL6, ACTA2, ACTB, ACTC1, ACTG1, ACTN4, ACTRT2, ACVR2A, ACVRL1, ACY1, ACYP2, ADA, ADAM17, ADAMTS1, ADAMTS13, ADAMTS5, ADAMTSL2, ADARB2, ADCY1, ADCY5, ADCY8, ADCYAP1, ADGRG6, ADH1B, ADIPOQ, ADIPOR1, ADIPOR2, ADK, ADM, ADORA1, ADORA2A, ADORA2B, ADORA3, ADRA1A, ADRA1B, ADRA2A, ADRA2B, ADRA2C, ADRB1, ADRB2, ADRB3, AFF3, AFP, AGA, AGBL4, AGER, AGL, AGT, AGTPBP1, AGTR1
AGTR2, AHCY, AHI1, AHNAK, AHR, AHSG, AIF1, AIFM1, AIP, AK1, AK2, AKAP10, AKAP11, AKAP12, AKAP14, AKAP5, AKAP7, AKR1B1, AKR1B10, AKR1C1, AKR1C2, AKR1C3, AKR7A3, AKT1, AKT2, ALAD, ALAS2, ALB, ALCAM, ALDH18A1, ALDH1A2, ALDH1B1, ALDH1L1, ALDH2, ALDH3A1, ALDH4A1, ALDH5A1, ALDH7A1, ALDOA, ALDOB, ALK, ALKBH8, ALOX12, ALOX15, ALOX5, ALOX5AP, ALPG, ALPK1, ALPL, ALX4
AMACR, AMBP, AMFR, AMH, AMHR2, AMN, AMPD1, ANG, ANGPT1, ANGPTL4, ANK1, ANKRD26, ANKRD34A, ANKRD35, ANO3, ANO4, ANO5, ANTXR2, ANXA1, ANXA2, ANXA4, ANXA5, AOC1, AOPEP, AP1S3, AP2B1, APBB2, APC, APCS, APEX1, APLP2, APOA1, APOA2, APOA4, APOA5, APOB, APOC1, APOD, APOE, APOL1, APP, APPL2, AQP1, AQP5, AR, ARCN1, ARF1, ARFGAP1, ARFGAP2, ARG1
ARG2, ARHGAP26, ARHGAP45, ARHGDIA, ARHGEF12, ARID1A, ARL6IP5, ARNT, ARSA, ARSB, AS3MT, ASAH2, ASIC1, ASIC2, ASIC3, ASL, ASPG, ASPN, ASS1, ASXL1, ATF2, ATF3, ATF4, ATF6, ATF7IP, ATG5, ATG7, ATIC, ATM, ATP13A2, ATP1A3, ATP1B1, ATP2A1, ATP2A2, ATP2B1, ATP5F1A, ATP5F1B, ATP6AP2, ATP6V0A4, ATP6V1B1, ATP7A, ATP7B, ATPAF2, ATRN, ATRX, ATXN3, ATXN7, AUH, AURKA, AURKC
AUTS2, AVP, AVPR2, AXL, BAAT, BAK1, BASP1, BAX, BCAR1, BCAR3, BCAT1, BCAT2, BCHE, BCKDHA, BCKDHB, BCL11A, BCL2, BCL2L1, BCO1, BCOR, BCORL1, BCR, BDKRB1, BDKRB2, BDNF, BGLAP, BHMT, BMAL1, BMI1, BMP4, BMP7, BMPR1A, BMPR2, BOP1, BPIFA2, BRAF, BRCA1, BRCA2, BRD4, BRIP1, BRMS1, BSCL2, BSG, BSND, BTBD1, BTD, BUB1B, C19orf18, C1QA, C3
C5AR1, C5orf63, C6, C9, CA12, CA2, CA5A, CA9, CABCOCO1, CABIN1, CACNA1A, CACNA1B, CACNA1C, CACNA1D, CACNA1H, CACNA1S, CACNA2D1, CACNA2D2, CACNB4, CADPS2, CALCA, CALM1, CALR, CALU, CAMK2A, CAMKMT, CAPG, CAPZB, CARTPT, CASK, CASP1, CASP12, CASP3, CASP7, CASP8, CASP9, CASR, CAST, CAT, CAV1, CAV2, CAV3, CAVIN1, CBFB, CBL, CBLB, CBLC, CBLN2, CCAR2, CCDC134
CCDC88C, CCDC91, CCK, CCKBR, CCL1, CCL11, CCL17, CCL18, CCL19, CCL2, CCL20, CCL24, CCL27, CCL3, CCL4, CCL5, CCL7, CCL8, CCM2, CCN2, CCND1, CCND2, CCNE1, CCNH, CCR1, CCR2, CCR3, CCR6, CCR9, CCT7, CD14, CD163, CD164, CD2, CD209, CD226, CD27, CD274, CD320, CD34, CD36, CD38, CD3D, CD3E, CD4, CD40LG, CD44, CD46, CD59, CD68
CD69, CD7, CD79B, CD82, CD84, CD86, CD8A, CD9, CDAN1, CDC42, CDCP1, CDH1, CDH13, CDH2, CDH23, CDH5, CDH6, CDIN1, CDK4, CDK5R1, CDKAL1, CDKL2, CDKL5, CDKN1A, CDKN1C, CDKN2A, CDS1, CEACAM1, CEACAM5, CEACAM6, CEBPA, CEBPB, CERS6, CETP, CFB, CFD, CFH, CFI, CFL1, CFTR, CGA, CHAT, CHCHD3, CHD1L, CHD2, CHD8, CHEK1, CHEK2, CHI3L1, CHIA
CHN2, CHRM1, CHRM2, CHRM3, CHRM4, CHRM5, CHRNA1, CHRNA3, CHRNA4, CHRNA5, CHRNA6, CHRNA7, CHRNB2, CHRNB3, CHRNB4, CHRND, CHST14, CIC, CIDEA, CISH, CITED2, CIZ1, CKAP5, CKM, CLCN2, CLCN3, CLCN5, CLCNKB, CLDN1, CLDN14, CLDN4, CLEC4A, CLIC1, CLIC4, CLN3, CLN5, CLN6, CLN8, CLU, CNDP1, CNGB3, CNN3, CNNM2, CNPY2, CNR1, CNR2, CNTF, CNTN4, CNTNAP2, COG4
COL13A1, COL18A1, COL1A1, COL1A2, COL23A1, COL2A1, COL3A1, COL4A1, COL4A2, COL4A6, COL5A1, COL5A2, COL6A1, COL6A3, COL9A2, COLEC12, COMMD1, COMP, COMT, COPG2, COPS3, COPS7A, COQ2, CORIN, CORO1A, COX4I2, CP, CPA2, CPB2, CPE, CPS1, CPSF1, CPT1A, CPT1B, CPT2, CRABP1, CRABP2, CRBN, CREB1, CREB3L4, CRELD1, CREM, CRH, CRHR1, CRHR2, CRISP3, CRISPLD2, CRP, CRPPA, CRX
CRYAA, CRYAB, CRYBB1, CRYGC, CRYGD, CRYGS, CS, CSF1R, CSF2, CSF3, CSF3R, CSK, CSMD1, CSMD3, CSN2, CSN3, CSRNP3, CSRP1, CSRP3, CST8, CSTA, CSTB, CTBP2, CTC1, CTF1, CTH, CTNNA3, CTNNB1, CTNND2, CTNS, CTRB1, CTRC, CTSB, CTSC, CTSD, CTSL, CTSS, CTTN, CTU1, CTU2, CUBN, CUX1, CX3CL1, CX3CR1, CXCL1, CXCL10, CXCL12, CXCL14, CXCL2, CXCL5
CXCL8, CXCL9, CXCR2, CXCR3, CXCR4, CYB5R3, CYBA, CYBB, CYCS, CYLD, CYP11A1, CYP17A1, CYP19A1, CYP1A1, CYP1A2, CYP1B1, CYP24A1, CYP27A1, CYP2A13, CYP2A6, CYP2B6, CYP2C19, CYP2C8, CYP2C9, CYP2D6, CYP2E1, CYP3A4, CYP3A5, CYP7B1, CYSLTR1, CYSLTR2, DAO, DAPK1, DAPK2, DAZ1, DAZ2, DAZ3, DAZ4, DBI, DBT, DCC, DCN, DCTN1, DDAH1, DDAH2, DDB1, DDC, DDIT3, DDIT4, DDX1
DDX11, DDX3Y, DDX41, DDX54, DEFB1, DEK, DES, DGAT1, DGKE, DGKH, DGUOK, DHFR, DIABLO, DIAPH2-AS1, DIO3, DISC1, DKC1, DLD, DLK1, DLL3, DLX4, DMD, DMPK, DMRT1, DMRT3, DNAAF4, DNAH11, DNAH8, DNAJC21, DNASE1, DNM1L, DNMT1, DNMT3A, DNMT3B, DOCK1, DOCK8, DPAGT1, DPP10, DPP4, DPP6, DPP7, DPPA3, DPYD, DRD1, DRD2, DRD3, DRD4, DRD5, DROSHA, DSCAM
DSG1, DSP, DSTYK, DUSP1, DUSP10, DUSP6, DYNC1LI2, DYSF, EBF1, ECM1, ECM2, EDN1, EDN2, EDN3, EDNRA, EDNRB, EEF1A1, EEF1B2, EEF2, EFEMP1, EFHC1, EFNB1, EFNB2, EGF, EGFR, EGLN2, EGR1, EGR3, EHHADH, EHMT2, EI24, EIF1AX, EIF2AK1, EIF2AK4, EIF2S1, EIF3I, EIF4A2, EIF4E, EIF4EBP1, EIF5A, EIPR1, ELANE, ELN, ELOVL2, ELOVL4, ELOVL6, ELP1, ELP3, EML4, EMP1
EN1, ENO1, ENO2, ENO3, ENO4, ENPP2, EPAS1, EPB41, EPB42, EPCAM, EPHA2, EPHB2, EPHB4, EPHX1, EPHX2, EPM2A, EPO, EPOR, EPS8, ERBB2, ERBB3, ERCC1, ERCC4, ERCC6, ERCC6L2, ERF, ERGIC3, ERN1, ERP29, ERRFI1, ESD, ESPN, ESR1, ESR2, ETFA, ETFB, ETFDH, ETS2, ETV4, ETV6, EXOSC2, EXOSC5, EZH2, EZR, F10, F12, F13A1, F13B, F2, F2R
F2RL1, F3, F5, F7, F8, F9, FAAH, FABP3, FABP4, FADD, FAH, FAM168A, FAM184A, FAM184B, FANCA, FANCB, FANCC, FANCD2, FANCE, FANCF, FANCG, FANCI, FANCL, FANCM, FARP1, FAS, FASLG, FASN, FBLN2, FBLN5, FBN1, FBP1, FBP2, FBXO21, FBXO32, FBXW7, FCER1A, FCER1G, FCER2, FCGR1A, FCGR2A, FCGR3B, FECH, FERMT3, FETUB, FEZ2, FFAR4, FGA, FGF1, FGF12
FGF13, FGF16, FGF18, FGF2, FGF21, FGF23, FGF5, FGF7, FGFR2, FGG, FHIT, FHL2, FHOD3, FKBP15, FKBP2, FKRP, FKTN, FLCN, FLG, FLNA, FLRT3, FLT1, FLT3, FMR1, FN1, FOLR1, FOS, FOSB, FOXA2, FOXD3, FOXE3, FOXG1, FOXL2, FOXM1, FOXO1, FOXP1, FOXP2, FOXP3, FREM1, FRK, FRMD4A, FRMD7, FSHB, FST, FSTL1, FTH1, FTL, FTO, FURIN, FUT2
FUT4, FYN, FZD5, FZR1, G0S2, G6PC3, G6PD, GAA, GAB2, GABBR1, GABBR2, GABRA1, GABRA4, GABRA5, GABRA6, GABRB3, GABRD, GABRR2, GAD2, GAL, GALC, GALK1, GALNS, GALNT12, GALNT13, GALNT3, GAMT, GAPDH, GAS6, GATA1, GATA3, GATA4, GATA6, GATM, GBA1, GBA3, GBE1, GC, GCG, GCH1, GCK, GCKR, GCLC, GDA, GDF15, GDF2, GDF3, GDNF, GFAP, GFI1
GFRA1, GGT1, GH1, GHR, GHRL, GIGYF2, GIPR, GIT1, GJA1, GJA8, GJB1, GJB2, GJB3, GLA, GLB1, GLP1R, GLRX3, GLRX5, GLS, GLUD1, GLYCAM1, GM2A, GNAI1, GNAI2, GNAI3, GNAL, GNAO1, GNAQ, GNAS, GNAT2, GNAT3, GNB3, GNG8, GNPDA2, GNPTAB, GNRH1, GNRHR2, GP1BA, GP1BB, GP2, GP9, GPBAR1, GPC5, GPCPD1, GPD2, GPI, GPR143, GPR155, GPT, GPX1
GPX2, GPX3, GPX4, GRB14, GREM1, GRHL3, GRIA1, GRIA2, GRIA3, GRIA4, GRIK1, GRIK2, GRIN1, GRIN2A, GRIN2B, GRIN2D, GRK2, GRK5, GRM1, GRM2, GRM3, GRM4, GRM5, GRM7, GRM8, GRN, GRPR, GSDME, GSK3B, GSN, GSR, GSS, GSTA4, GSTM1, GSTO1, GSTP1, GSTT1, GUCY1A1, GUCY2C, GUSB, GYG1, GYG2, GYS1, GYS2, GZMB, H2AX, H3-3A, H3C11, HABP2, HADH
HADHA, HADHB, HAL, HAND1, HAND2, HAVCR1, HAX1, HBA2, HBB, HBD, HBG1, HBG2, HCAR2, HCN1, HCN4, HCRT, HCRTR1, HDAC2, HDAC4, HDAC5, HDC, HDHD2, HEPH, HEY2, HFE, HGF, HGSNAT, HIC1, HIF1A, HIGD2A, HIKESHI, HINT1, HK1, HK3, HLA-A, HLA-B, HLA-DMA, HLA-DPB1, HLA-DQA1, HLA-DQB1, HLA-DRA, HLA-DRB1, HLA-DRB4, HLA-DRB5, HLCS, HMGA1, HMGA2, HMGB1, HMGCL, HMGCS2
HMGN1, HMOX1, HMOX2, HNF1A, HNF1B, HNF4A, HNMT, HNRNPA1, HNRNPL, HOMER1, HOXA11, HOXA5, HOXA9, HOXB13, HOXB3, HOXD1, HOXD10, HOXD11, HOXD13, HP, HPGDS, HPRT1, HPSE, HR, HRAS, HRC, HRH1, HRH2, HRH3, HRH4, HSD11B1, HSD17B1, HSD17B4, HSD3B2, HSP90AA1, HSPA12A, HSPA1A, HSPA1B, HSPA1L, HSPA4, HSPA5, HSPA9, HSPB1, HSPBAP1, HSPD1, HTR1A, HTR1B, HTR1D, HTR2A, HTR2B
HTR2C, HTR3B, HTR4, HTR6, HTR7, HYAL1, HYCC1, HYCC2, HYDIN, IBSP, ICAM1, ID3, ID4, IDH1, IDH2, IDH3B, IDO1, IDS, IDUA, IFI35, IFI44, IFI6, IFNA10, IFNA13, IFNA2, IFNAR1, IFNB1, IFNG, IFNGR1, IFNL3, IFT122, IFT80, IFT88, IGBP1, IGF1, IGF1R, IGF2, IGFALS, IGFBP1, IGFBP2, IGFBP3, IGFBP5, IGFBP6, IGKC, IGSF3, IKZF1, IL10, IL11, IL12A, IL12B
IL13, IL15, IL16, IL17A, IL18, IL1A, IL1B, IL1R1, IL1R2, IL1RAP, IL1RN, IL2, IL20RA, IL22, IL24, IL2RB, IL3, IL33, IL4, IL5RA, IL6, IL6ST, IL7R, IL9, IL9R, ILK, IMPA1, ING1, INHA, INHBA, INS, INSIG1, INSIG2, INSL3, INSR, IPO11, IQGAP1, IRAK3, IREB2, IRF1, IRF3, IRF7, IRGM, IRS1, IRS2, ISCU, ISL1, ITGA1, ITGA10, ITGA2
ITGA2B, ITGA4, ITGA5, ITGAV, ITGB1, ITGB2, ITGB3, ITGB4, ITGB6, ITIH4, ITLN1, ITPA, ITPK1, ITPR1, ITPR2, ITSN2, IVD, JAG1, JAK2, JAK3, JUN, JUNB, JUP, KANSL1, KAT8, KCNA2, KCNA5, KCNAB2, KCNB1, KCND3, KCNE1, KCNE2, KCNH1, KCNH2, KCNJ1, KCNJ11, KCNJ18, KCNJ2, KCNJ4, KCNJ5, KCNJ6, KCNK1, KCNK18, KCNK3, KCNMA1, KCNMB1, KCNN3, KCNQ1, KCNQ2, KCNS1
KCNT1, KDM1A, KDM6A, KDR, KEAP1, KIF11, KIF23, KIF2C, KISS1, KISS1R, KIT, KITLG, KL, KLF1, KLF11, KLF12, KLF14, KLF4, KLF5, KLF9, KLK1, KLK10, KLK3, KLKB1, KMT2A, KMT2B, KMT2D, KNG1, KRAS, KRIT1, KRT10, KRT14, KRT15, KRT18, KRT19, KRT2, KRT25, KRT4, KRT5, KRT7, KRT71, KRT74, KRT8, KYAT1, KYNU, L1CAM, L2HGDH, LAMA3, LAMA4, LAMP2
LARGE1, LAT, LBP, LBR, LCA5, LCMT1, LCN2, LCORL, LCT, LDHA, LDHB, LDHC, LDLR, LDLRAD3, LEF1, LEP, LEPR, LETM1, LGALS1, LGALS14, LGALS3, LGALS7B, LGR4, LHB, LHCGR, LIF, LIM2, LIMCH1, LIMD2, LIN28A, LIN28B, LIN7A, LIPA, LIPC, LIPH, LIX1L, LLGL2, LMBRD1, LMCD1, LMF1, LMNA, LMX1B, LNPEP, LOX, LOXL2, LPA, LPAR1, LPAR6, LPGAT1, LPIN1
LPIN2, LPL, LRMDA, LRP2, LRP5, LRP8, LRRK2, LSP1, LSR, LTA, LTA4H, LTB4R, LTBP3, LTBP4, LTC4S, LTF, LXN, LY86, LY96, LYST, M6PR, MACROD2, MAGED4, MAGI2, MAN2B1, MANBA, MAOA, MAOB, MAP2, MAP2K5, MAP2K6, MAP2K7, MAP3K1, MAP4, MAP6, MAPK1, MAPK14, MAPK3, MAPK6, MAPK7, MAPK8, MAPK8IP1, MAPK9, MAPRE1, MAPRE3, MAPT, MAS1, MASP2, MASTL, MAT1A
MAX, MBL2, MBNL1, MBOAT2, MBP, MC1R, MC3R, MC4R, MCCC1, MCCC2, MCEE, MCM8, MCOLN1, MDH2, MDK, MDM2, ME1, MECOM, MECP2, MED28, MEF2C, MEIS1, MEN1, MERTK, MEST, MET, MFN2, MFSD2A, MFSD8, MGAT2, MGME1, MGMT, MGP, MIB1, MICU1, MIF, MIP, MIR22HG, MITF, MKNK1, MLANA, MLC1, MLH1, MLN, MLYCD, MMAA, MMAB, MMACHC, MMP1, MMP10
MMP11, MMP12, MMP14, MMP15, MMP19, MMP2, MMP24, MMP26, MMP3, MMP7, MMP8, MMP9, MMUT, MOG, MPC1, MPDZ, MPIG6B, MPO, MPP7, MPRIP, MPV17, MPZ, MPZL1, MRAP2, MRC2, MRPL13, MRPS11, MRPS18B, MS4A2, MSH3, MSH6, MSRA, MSRB3, MST1, MST1R, MSTN, MT-ATP6, MT-ATP8, MT2A, MT3, MTDH, MTHFD1, MTHFR, MTR, MTRR, MTTP, MUC1, MUC16, MUC4, MVK
MYBPC3, MYC, MYCN, MYD88, MYDGF, MYH6, MYH9, MYL6B, MYL9, MYLK, MYO10, MYO1B, MYO5B, MYO5C, MYO6, MYOCD, MYOT, Mgu, NAGA, NAGK, NAGLU, NAGS, NANOG, NANOS2, NANS, NAT2, NAXD, NBAS, NBN, NCAM1, NCF1, NCK1, NCK2, NCKAP5, NCOA1, NDC1, NDN, NDRG1, NDRG2, NDUFA2, NDUFB9, NDUFS1, NDUFV1, NEBL, NEDD4, NEIL1, NEK7, NEU1, NEUROD1, NF1
NFATC2, NFE2L2, NFKB1, NGF, NGFR, NHLRC1, NHP2, NID1, NIPBL, NISCH, NKX2-1, NKX2-5, NLGN3, NLGN4X, NLRP3, NME1, NME7, NMNAT1, NOD2, NOP10, NOP16, NOP56, NOS1, NOS2, NOS3, NOTCH1, NOTCH2, NOTCH3, NOX1, NOX4, NPC1, NPC2, NPHS1, NPHS2, NPM1, NPPA, NPPB, NPPC, NPR1, NPR3, NPS, NPTX2, NPY, NPY1R, NPY2R, NQO1, NQO2, NR0B1, NR1H2, NR1H4
NR1I2, NR1I3, NR2F2, NR3C1, NR3C2, NR4A1, NR4A3, NR5A1, NR5A2, NRAS, NRCAM, NRG1, NRIP1, NRL, NRP1, NRP2, NRXN1, NRXN3, NSD2, NSMF, NSUN6, NSUN7, NT5C3A, NTF3, NTF4, NTRK1, NTRK2, NTS, NTSR1, NUAK1, NUDT1, OAT, OBSCN, OCA2, OCLN, OGG1, OGN, OLR1, OPA1, OPA3, OPRD1, OPRK1, OPRL1, OPRM1, OPTN, OR51E1, ORC1, OSBPL8, OSM, OTC
OTOF, OTX2, OXCT1, OXT, P2RX2, P2RX3, P2RX4, P2RY1, P2RY12, PA2G4, PACS1, PADI4, PAEP, PAFAH1B1, PAGE4, PAK1, PAK2, PALB2, PALLD, PAM, PANK2, PAPPA, PAQR4, PARG, PARK7, PARP1, PARVA, PATJ, PAX3, PAX4, PAX5, PAX6, PAX8, PBLD, PBX1, PCCA, PCCB, PCDH15, PCDH19, PCDHA3, PCK1, PCK2, PCNA, PCSK1, PCSK5, PCSK9, PCYOX1, PDCD4, PDE1B, PDE1C
PDE3A, PDE5A, PDE6B, PDE6H, PDE8B, PDGFA, PDGFB, PDGFD, PDGFRA, PDGFRB, PDHA1, PDPK1, PDYN, PEBP1, PECAM1, PENK, PEPD, PER1, PER2, PER3, PEX11B, PF4, PFKL, PFKM, PFN1, PGAM1, PGAM2, PGBD5, PGF, PGK1, PGM1, PGR, PHB1, PHC1, PHF6, PHGDH, PHKA1, PHKA2, PHKB, PHKG1, PHKG2, PHLPP1, PI3, PIAS3, PIBF1, PIEZO1, PIGA, PIGM, PIGT, PIK3C2B
PIK3CA, PIK3CG, PIK3R1, PIM1, PINK1, PIR, PITX3, PIWIL1, PJVK, PKD1, PKLR, PKM, PLA2G2A, PLA2G7, PLA2R1, PLAA, PLAT, PLAU, PLAUR, PLCB1, PLCD1, PLD1, PLD2, PLG, PLK2, PLN, PLOD1, PLP1, PLPP1, PLPPR1, PLS3, PLTP, PMAIP1, PML, PMP22, PMS2, PNKP, PNOC, PNPLA3, PODXL, POLD1, POLE, POLG, POLG2, POLR1D, POLR3GL, POLR3K, POMC, PON1, POR
POSTN, POT1, POU5F1, PPARA, PPARD, PPARG, PPARGC1A, PPARGC1B, PPBP, PPFIA4, PPIA, PPP1R12B, PPP1R17, PPP1R1A, PPP1R1B, PPP1R3A, PPP2R1A, PPP2R2A, PPP2R2C, PPP2R5A, PPP2R5C, PPP2R5E, PPT1, PRDX1, PRDX2, PRDX3, PRDX4, PRDX6, PREP, PRF1, PRG4, PRICKLE2, PRKAA1, PRKAA2, PRKAB1, PRKAG2, PRKAR2B, PRKCA, PRKCB, PRKCD, PRKCE, PRKCG, PRKCH, PRKCSH, PRKCZ, PRKD3, PRKDC, PRKG1, PRKN, PRKRA
PRL, PRLR, PRND, PRNP, PROC, PROCR, PROK2, PROKR1, PROM1, PROS1, PROX1, PRPF19, PRPF4, PRPH2, PRPS1, PRRX1, PRSS1, PRSS35, PSCA, PSD2, PSEN1, PSMA4, PSMD12, PSME1, PTBP1, PTEN, PTGER1, PTGER2, PTGER3, PTGER4, PTGES, PTGFR, PTGIS, PTGS1, PTGS2, PTH, PTHLH, PTK2, PTN, PTOV1, PTPA, PTPN1, PTPN11, PTPN22, PTPN5, PTPN6, PTPRF, PTX3, PUF60, PUS1
PVALB, PXN, PYCARD, PYGL, PYGM, PYY, QSOX1, R3HDML, RAB39B, RAC1, RAC2, RAD21, RAD23A, RAD23B, RAD51B, RAD51C, RAD51D, RAD9A, RAF1, RAG2, RAI1, RAMP2, RAN, RANBP10, RANBP2, RAP1GAP, RAPGEF3, RARA, RARRES2, RASA1, RASGRF2, RAX2, RB1, RBCK1, RBFOX1, RBM8A, RBMY1A1, RBP1, RBP4, RCHY1, RCN1, RDH10, RDH12, RDH13, RECK, RECQL4, REL, RELA, REN, REST
RET, RETN, RFNG, RGS9, RGS9BP, RHAG, RHBDD3, RHO, RHOA, RHOC, RIGI, RIPK3, RLN1, RLN3, RNASE6, RNF135, RNF139, RNF207, ROR1, RORC, RPE65, RPGR, RPGRIP1L, RPL10, RPL11, RPL13, RPL15, RPL18, RPL19, RPL26, RPL27, RPL27A, RPL28, RPL3, RPL31, RPL35A, RPL3L, RPL5, RPL6, RPL9P8, RPS10, RPS14, RPS15, RPS17, RPS19, RPS2, RPS21, RPS24, RPS26, RPS27
RPS28, RPS29, RPS3, RPS6, RPS6KA3, RPS6KB1, RPS7, RPS8, RPSA, RRAD, RRM1, RRM2B, RRP9, RTEL1, RTL6, RUNX1, RXFP2, RXRB, RYK, RYR2, S100A10, S100A11, S100A4, S100A5, S100A6, S100A8, S100A9, S100B, S1PR1, S1PR2, SAA1, SALL2, SAMD4A, SAMD9, SAMD9L, SARDH, SATB2, SBDS, SBSPON, SC5D, SCARB1, SCD, SCGB1A1, SCN10A, SCN11A, SCN1A, SCN1B, SCN2A, SCN3B, SCN4A
SCN4B, SCN5A, SCN8A, SCN9A, SCNN1A, SCNN1B, SCNN1G, SCO1, SCP2, SCT, SDF2L1, SDHB, SDHD, SEC16B, SEC23B, SEC63, SELE, SELENBP1, SELENOP, SELENOS, SELENOW, SELP, SEMA6D, SEPSECS, SEPTIN11, SEPTIN2, SEPTIN9, SERAC1, SERBP1, SERPINA1, SERPINA10, SERPINB3, SERPINB4, SERPINB5, SERPINC1, SERPIND1, SERPINE1, SERPINF1, SERPINH1, SESN2, SESTD1, SET, SETBP1, SETD2, SF3B1, SFN, SFTPB, SFTPC, SGK1, SGO1
SGSH, SH2B1, SH2B3, SH3BP1, SH3PXD2A, SH3PXD2B, SHANK3, SHBG, SHC1, SIAE, SIGMAR1, SIL1, SIM1, SIN3A, SIPA1L1, SIRPA, SIRT1, SIRT3, SIRT4, SIRT6, SIX3, SLC10A2, SLC11A1, SLC11A2, SLC12A1, SLC12A2, SLC12A3, SLC12A5, SLC16A1, SLC17A3, SLC17A5, SLC17A6, SLC17A7, SLC18A2, SLC19A2, SLC1A1, SLC1A2, SLC1A3, SLC20A2, SLC22A12, SLC22A3, SLC22A5, SLC22A6, SLC23A1, SLC24A5, SLC25A10, SLC25A13, SLC25A15, SLC25A20, SLC25A38
SLC26A2, SLC26A4, SLC26A5, SLC26A9, SLC27A2, SLC27A5, SLC29A3, SLC2A1, SLC2A10, SLC2A13, SLC2A2, SLC2A3, SLC2A4, SLC2A9, SLC30A1, SLC30A10, SLC30A2, SLC30A4, SLC31A1, SLC33A1, SLC34A1, SLC37A4, SLC39A1, SLC39A10, SLC39A13, SLC39A14, SLC39A4, SLC39A6, SLC40A1, SLC45A2, SLC49A4, SLC4A1, SLC4A10, SLC4A4, SLC52A3, SLC5A7, SLC6A1, SLC6A12, SLC6A14, SLC6A2, SLC6A3, SLC6A4, SLC6A5, SLC6A8, SLC7A11, SLC7A7, SLC8A1, SLC8A3, SLC9A1, SLC9A2
SLC9A3, SLC9A4, SLIT3, SLK, SLU7, SLX4, SMAD2, SMAD3, SMAD4, SMARCAD1, SMC1A, SMC3, SMO, SMPD1, SNAI1, SNAI2, SNAP25, SNCA, SNCG, SNRPB, SNRPD3, SNX14, SNX5, SOCS1, SOCS3, SOCS4, SOD1, SOD2, SOD3, SORBS2, SORD, SORL1, SOX11, SOX17, SOX2, SOX5, SOX9, SP1, SP110, SPAG5, SPARC, SPARCL1, SPATA16, SPG7, SPHK1, SPHK2, SPINK1, SPINT2, SPMIP5, SPN
SPP1, SPRED1, SPRTN, SPRY2, SPTA1, SPTB, SPTBN1, SRC, SRD5A2, SREBF1, SREBF2, SRP72, SRRM4, SRSF1, SRSF2, SRSF5, SRY, SST, SSTR2, ST6GAL1, ST8SIA1, STAB1, STAC3, STAG2, STAMBP, STAT1, STAT3, STAT5A, STAT6, STIM2, STMN1, STOML2, STOX1, STRA6, STS, STX11, STX1B, STX2, STXBP2, SUCLA2, SUCLG1, SUCLG2, SULT1A1, SULT1E1, SULT2B1, SUMF1, SUMO1, SUPV3L1, SYCP3, SYMPK
SYN2, SYNDIG1, SYNE1, SYNE2, SYNGAP1, SYNJ2, SYP, TAC1, TACR1, TAF15, TAFAZZIN, TAGLN, TARBP2, TAS1R3, TAS2R38, TBCB, TBX15, TBX18, TBX21, TBXA2R, TBXAS1, TCF4, TCF7L2, TCL1B, TDO2, TDRD7, TECPR2, TEK, TENM2, TERT, TET2, TF, TFAP2B, TFPI, TFPI2, TFRC, TG, TGFA, TGFB1, TGFB2, TGFBI, TGFBR1, TGFBR2, TGIF1, TGM1, TH, THAP1, THBD, THBS1, THG1L
THRA, THRB, THRSP, THSD4, TIAM2, TICAM1, TIMP1, TIMP2, TIMP3, TINF2, TIRAP, TJP2, TK2, TKT, TLE4, TLK1, TLN1, TLR2, TLR3, TLR4, TLR8, TLR9, TLX1, TM4SF4, TMEM127, TMEM132D, TMEM139, TMEM37, TMEM43, TMEM63A, TMEM70, TMPRSS6, TMPRSS7, TMTC2, TNF, TNFAIP3, TNFAIP6, TNFAIP8, TNFRSF10A, TNFRSF11B, TNFRSF1A, TNFRSF1B, TNFRSF21, TNFSF10, TNFSF11, TNFSF13, TNFSF15, TNFSF9, TNK2, TNNT2
TNR, TOP2A, TOR1A, TP53, TP53BP2, TP53I3, TP63, TP73, TPD52, TPH1, TPH2, TPI1, TPM1, TPM3, TPM4, TPMT, TPO, TPP1, TPSAB1, TPSB2, TRAF1, TRAP1, TREM1, TREX1, TRH, TRIB3, TRIM37, TRIM63, TRIM69, TRIO, TRIP13, TRIT1, TRPA1, TRPC1, TRPC6, TRPM6, TRPM7, TRPS1, TRPV1, TRPV4, TSC1, TSC2, TSC22D1, TSC22D3, TSEN2, TSEN34, TSEN54, TSFM, TSHB, TSHR
TSLP, TSPY1, TSR2, TTC19, TTC21B, TTLL9, TTN, TTPA, TUBB1, TUBB2B, TWIST1, TXN, TXNDC5, TXNIP, TXNRD1, TXNRD2, TYK2, TYMP, TYMS, TYR, TYRO3, TYROBP, TYRP1, U2AF1, UBE2I, UBE2N, UBE2T, UBE3A, UBE4B, UBIAD1, UBQLN1, UBXN1, UCHL1, UCHL3, UCN, UCN2, UCN3, UCP1, UCP2, UCP3, UGT1A1, UGT1A6, UGT2B17, UNC13D, UNC45B, UPB1, UPP1, UQCR11, URI1, URM1
UROC1, USB1, USP18, USP9Y, UTS2, VAMP7, VAMP8, VAV3, VCAM1, VDAC1, VDAC2, VDR, VEGFA, VEGFB, VHL, VIM, VIP, VKORC1, VPS13D, VPS45, VPS54, VWF, WDR1, WDR11, WDR46, WIPF1, WLS, WNT1, WNT10B, WNT11, WNT5A, WNT8A, WRAP53, WSCD1, WT1, WWOX, WWTR1, XBP1, XDH, XIAP, XK, XKR4, XPC, XPNPEP2, XPO5, XPO6, XPR1, XRCC1, XRCC3, XRCC5
XYLT1, YAP1, YARS2, YBX1, YES1, YIF1A, YWHAE, YWHAZ, YY1, ZBTB16, ZBTB20, ZBTB8OS, ZDHHC13, ZDHHC2, ZEB1, ZEB2, ZFAND6, ZFHX3, ZFP36, ZFPM2, ZIC3, ZMAT3, ZNF365, ZNF366, ZNF385D, ZNF469, ZNF593, ZNF606, ZNF804A, ZRSR2, ZWILCH

Category: phenotype